MNXR203131: reaction in the MetaNetX namespace

Reaction: UDP + mogroside I-A1 + H(+) = UDP-alpha-D-glucose + mogrol
Mass and charge balanced.
Compounds:
- UDP (MNXM1102128; chebi:58223), C9H11N2O12P2, charge -3, SMILES O=C1C=CN([C@@H]2O[C@H](COP(=O)([O-])OP(=O)([O-])[O-])[C@@H](O)[C@H]2O)C(=O)N1
- mogroside I-A1 (MNXM1410707; chebi:229951), C36H62O9, charge 0, SMILES C[C@H](CC[C@@H](O[C@@H]1O[C@H](CO)[C@@H](O)[C@H](O)[C@H]1O)C(C)(C)O)[C@H]1CC[C@@]2(C)[C@@H]3CC=C4[C@@H](CC[C@H](O)C4(C)C)[C@]3(C)[C@H](O)C[C@]12C
- H(+) (MNXM1; mnx:PROTON), H, charge 1, SMILES [H+]
- UDP-alpha-D-glucose (MNXM1364019; chebi:58885), C15H22N2O17P2, charge -2, SMILES O=C1C=CN([C@@H]2O[C@H](COP(=O)([O-])OP(=O)([O-])O[C@H]3O[C@H](CO)[C@@H](O)[C@H](O)[C@H]3O)[C@@H](O)[C@H]2O)C(=O)N1
- mogrol (MNXM745668; chebi:138974), C30H52O4, charge 0, SMILES C[C@H](CC[C@@H](O)C(C)(C)O)[C@H]1CC[C@@]2(C)[C@@H]3CC=C4[C@@H](CC[C@H](O)C4(C)C)[C@]3(C)[C@H](O)C[C@]12C

The same reaction in each source database:
- Rhea 80179: mogrol + UDP-alpha-D-glucose = mogroside I-A1 + UDP + H(+)
